# Ubiquitin carboxyl-terminal hydrolase 38 (gene USP38, UniProt Q8NB14, HMDBP11559); also called Deubiquitinating enzyme 38, HP43.8KD, Ubiquitin thiolesterase 38, Ubiquitin-specific-processing protease 38

Organism: Homo sapiens
Type: enzyme
EC: 3.4.19.12
Location: Cytoplasmic
General function: Involved in ubiquitin thiolesterase activity
Specific function: Thiol-dependent hydrolysis of ester, thioester, amide, peptide and isopeptide bonds formed by the C- terminal Gly of ubiquitin (a 76-residue protein attached to proteins as an intracellular targeting signal)
Domains: UCH (PF00443)

## Associated metabolites
Water

## Gene Ontology
Function: ubiquitin thiolesterase activity; thiolester hydrolase activity; hydrolase activity, acting on ester bonds; catalytic activity; hydrolase activity
Process: metabolic process; macromolecule catabolic process; cellular macromolecule catabolic process; modification-dependent macromolecule catabolic process; modification-dependent protein catabolic process; ubiquitin-dependent protein catabolic process; catabolic process

## References
PMID 14702039, PMID 15489334, PMID 10931946, PMID 17974005, PMID 11572484, PMID 14715245